EC 3.2.1.147: thioglucosidase (BRENDA) (part 3 of 9)
Reaction: A thioglucoside + H2O = a sugar + a thiol

Substrates and products (continued):
- sinigrin + H2O -> allyl isothiocyanate + D-glucose + ? (i.e. 2-propenyl glucosinolate); Brassica napus, Eutrema halophilum, Arabidopsis thaliana [Borgen 2010, Pang 2009, Andersson 2009, Islam 2009]
- sinigrin + H2O -> allyl isothiocyanate + D-glucose + ? (i.e. 2-propenyl glucosinolate, substrate saturation at 6 mM); Carica papaya [Wang 2009]
- sinigrin + H2O -> D-glucose + (1Z)-N-(sulfooxy)but-3-enimidothioic acid; Brevicoryne brassicae [Pontoppidan 2001, Jones 2001]
- sinigrin + H2O -> D-glucose + (1Z)-N-(sulfooxy)but-3-enimidothioic acid (15.3% of the activity with epi-progoitrin); Crambe hispanica subsp. abyssinica [Finiguerra 2001]
- sinigrin + H2O -> D-glucose + 3-isothiocyanatoprop-1-ene + SO42-; Lepidium sativum, Sinapis alba, Brassica napus, Brassica juncea, Brassica nigra, Aspergillus sydowii, Brassica rapa, Crambe hispanica subsp. abyssinica, Raphanus sativus, Brassica oleracea, Brassica rapa subsp. chinensis, Armoracia rusticana, Sinapis sp., Iberis amara, Eutrema japonicum, Enterobacter cloacae, Enterobacter cloacae 506, Aspergillus niger, Aspergillus niger AKU 3302, Carica papaya, Brevicoryne brassicae, Tropaeolum majus, Paracolobactrum aerogenoides, Lipaphis erysimi, Erysimum cheiri, Arabis alpina, Iberis umbellata, Brassica rapa subsp. pekinensis, Brassica caulorapa [Durham 1989, Iori 1988, MacLeod 1987, Uda 1986a, Uda 1986b, Buchwaldt 1986, Petroski 1986, MacLeod 1986, Petroski 1985, Iversen 1983, Petroski 1982, Palmieri 1982, Gil 1980a, Gil 1980b, Iversen 1980, Ohtsuru 1979a, Ohtsuru 1979b, Tsuruo 1968a, Tani 1974a, Tani 1974b, Srivastava 1974, Ohtsuru 1973a, Bjoerkman 1973, Loennerdal 1973, Ohtsuru 1973b]
- sinigrin + H2O -> D-glucose + 3-isothiocyanatoprop-1-ene + SO42-; further papers [Ohtsuru 1973c, Tang 1973, Ohtsuru 1972, Henderson 1972, Bjoerkman 1972, Ohtsuru 1969a, Ohtsuru 1969b, Ohtsuru 1969c, Tsuruo 1968b, Scofield 1990, James 1991, Hoeglund 1992, Bones 1996, Shikita 1999, Jwanny 1995, Lenman 1993, Thangstad 1993, Falk 1995, Chen 1999, Yen 1993, Iori 1996, Lenman 1990, Burmeister 1997, Botti 1995, El-Sayed 1994]
- sinigrin + H2O -> D-glucose + 3-isothiocyanatoprop-1-ene + SO42-; further papers [Cottaz 1996]
- sinigrin + H2O -> D-glucose + 3-isothiocyanatoprop-1-ene + SO42- (2-propenylglucosinolate); Brassica napus [Bones 1989]
- sinigrin + H2O -> D-glucose + isothiocyanate + ?; Lepidium meyenii, Sinapis alba, Brassica oleracea var. capitata, Brassica napus, Carica papaya [Yabar 2011, Yang 2011, Penas 2011, Ahuja 2011, Nong 2010, Baasanjav-Gerber 2011]
- sinigrin + H2O -> D-glucose + isothiocyanate + ? (i.e. 2-propenyl glucosinolate); Sinapis alba [Braschi 2011]
- sinigrin + H2O -> D-glucose + isothiocyanate + ? (i.e. allylglucosinolate); Brassica rapa [Kato 2011]
- sinigrin + H2O -> glucose + (1Z)-N-(sulfooxy)but-3-enimidothioic acid; Crambe hispanica subsp. abyssinica, Armoracia rusticana, Raphanus sativus, Brassica rapa subsp. oleifera, Eutrema japonicum, Brassica napus [Bernardi 2003, Li 2004, Hara 2001, Haertel 2002]

Cofactors:
- both epithiospecifier protein and nitrile-specifier protein are true enzymes rather than allosteric cofactors of myrosinase; Sinapis alba [Burow 2006]
- the enzyme is ascorbic acid-independent; Carica papaya [Nong 2010]

Metals and ions:
- Fe2+ ions promotes nitriles production from glucosinolates while Mg2+ ions stimulates isothiocyanate production; Escherichia coli, Enterococcus casseliflavus, Ligilactobacillus agilis [Bhat 2019]
- the isozymes are active in a wide range of salt concentrations but sensitive to high salt concentrations; Arabidopsis thaliana [Andersson 2009]
- (NH4)2SO4 (activation is stronger in presence of 1 mM ascorbate); Brassica juncea [Tsuruo 1968a]
- Ba2+ (activation is stronger in presence of 1 mM ascorbate); Brassica juncea [Tsuruo 1968a]
- Ca2+ (1 mM CaCl2, activates); Eutrema japonicum [Ohtsuru 1979a]
- Ca2+ (slight activation in presence of 1 mM ascorbate, no effect in absence of ascorbate); Brassica juncea [Tsuruo 1968a]
- Co2+ (1 mM CoCl2, activates); Eutrema japonicum [Ohtsuru 1979a]
- Co2+ (1 mM, stimulates); Aspergillus niger, Aspergillus sydowii [Ohtsuru 1973a, Ohtsuru 1969c]
- Co2+ (activates); Aspergillus niger [Bhat 2019]
- Cu+ (1 mM, stimulates); Aspergillus niger [Ohtsuru 1973a]
- Cu2+ (1 mM, stimulates); Aspergillus niger [Ohtsuru 1973a]
- Cu2+ (activates); Aspergillus niger [Bhat 2019]
- Fe2+ (shifts the enzyme to nitril fomration with increasing concentration); Arabidopsis thaliana [Kissen 2009]
- K+ (1 mM KCl2, activates); Eutrema japonicum [Ohtsuru 1979a]
- K+ (K2SO4, activation is stronger in presence of 1 mM ascorbate); Brassica juncea [Tsuruo 1968a]
- KNO3 (activates in absence of ascorbate, inhibits in presence of 1 mM ascorbate); Brassica juncea [Tsuruo 1968a]
- Li+ (1 mM LiCl2, activates); Enterobacter cloacae [Tani 1974a]
- Mg2+; Escherichia coli, Enterococcus casseliflavus, Ligilactobacillus agilis [Bhat 2019]
- Mg2+ (1 mM MgCl2, slight activation); Eutrema japonicum [Ohtsuru 1979a]
- Mg2+ (1 mM, slight activation); Aspergillus sydowii [Ohtsuru 1969c]
- Mg2+ (a combination of MgCl2 and ascorbic acid enhances activity); Brassica oleracea [Ludikhuyze 2000]
- Mg2+ (activation is stronger in presence of 1 mM ascorbate); Brassica juncea [Tsuruo 1968a]
- Mn2+ (1 mM MnCl2, activates); Eutrema japonicum [Ohtsuru 1979a]
- Mn2+ (1 mM, stimulates); Aspergillus niger [Ohtsuru 1973a]
- Mn2+ (activates); Aspergillus niger [Bhat 2019]
- Na+ (1 mM NaCl2, slight activation); Eutrema japonicum [Ohtsuru 1979a]
- Na+ (Na2SO4, activation is stronger in presence of 1 mM ascorbate); Brassica juncea [Tsuruo 1968a]
- NaBr (activates in absence of ascorbate, inhibits in presence of 1 mM ascorbate); Brassica juncea [Tsuruo 1968a]
- NaNO3 (activates in absence of ascorbate, inhibits in presence of 1 mM ascorbate); Brassica juncea [Tsuruo 1968a]
- Ni2+ (1 mM NiCl2, activates); Eutrema japonicum [Ohtsuru 1979a]
- Sn2+ (1 mM SnCl2, activates); Eutrema japonicum [Ohtsuru 1979a]
- Sr2+ (1 mM SrCl2, activates); Eutrema japonicum [Ohtsuru 1979a]
- Zn2+ (1 mM ZnCl2, activates); Eutrema japonicum [Ohtsuru 1979a]
- Zn2+ (1 mM ZnCl2, slight activation); Aspergillus sydowii [Ohtsuru 1969c]
- Zn2+ (dimeric enzyme is stabilized by a Zn2+-ion bound on a twofold axis. The Zn2+ has a tetrahedral coordination, with angles between 97° and 118°, though four residues: His56 and Asp70, and their symmetry-related equivalents); Sinapis alba [Burmeister 1997]
- Zn2+ (stabilizes the enzyme structure); Sinapis alba [Martinez-Ballesta 2015]

Activators (+):
- application of low pressure (50 to 100 MPa) slightly enhances the activity while at higher pressure (300 MPa), the activity is largely reduced; Brassica oleracea [Ludikhuyze 2000]
- isozyme TGG1 is an ascorbate independent O-beta-glucosidase activity; Carica papaya [Bhat 2019]
- no activation by ascorbic acid; Brevicoryne brassicae [Jones 2001]
- no effect on activity by ascorbic acid; Aspergillus niger [Bhat 2019]
- redox-regulated, the reduced form is more active; Lepidium latifolium [Bhat 2019]
- 2-mercaptoethanol (1 mM, activates); Enterobacter cloacae [Tani 1974a]
- 2-mercaptoethanol (1 mM, slight activation); Raphanus sativus [Jwanny 1995]
- abscisic acid (ABA, significantly increases glucosinolate content, isothiocyanate formation and myrosinase activity by 72.65%, 268.15% and 67.69%, respectively, at 0.05 mg/ml in 5-day-old sprouts); Brassica oleracea [Wang 2015]
- ascorbate; Brassica oleracea var. gemmifera, Tropaeolum tuberosum [Wang 2018, Campos 2019]
- ascorbate (activates); Crambe hispanica subsp. abyssinica [Bernardi 2003]
- ascorbate (activates, best at 0.7 mM); Lepidium latifolium [Bhat 2015]
- ascorbate (stimulates 9fold at 0.2 mM, maximally 18fold at 00.8 mM); Carica papaya [Wang 2009]
- ascorbic acid; Brassica napus, Lepidium sativum, Brassica juncea [Bjoerkman 1973, Henderson 1972, Bones 1996]
- ascorbic acid (1 mM, 100fold activation); Brassica napus [Haertel 2002]
- ascorbic acid (1 mM, activation of isoenzyme RA, RB and RC); Sinapis alba [Bjoerkman 1973]
- ascorbic acid (1 mM, activation of isoenzyme SA, SB, very low activation of isoenzyme SC); Sinapis alba [Bjoerkman 1973]
- ascorbic acid (a combination of MgCl2 and ascorbic acid enhances activity); Brassica oleracea [Ludikhuyze 2000]
- ascorbic acid (activates); Brassica napus, Sinapis alba, Raphanus sativus, Eutrema japonicum [Srivastava 1974, James 1991, Bones 1996, Shikita 1999, Chen 1999, Botti 1995]
- ascorbic acid (activates, enzyme is conformationally changed, no activation by analogs); Brassica juncea [Ohtsuru 1979b]
- ascorbic acid (activates, enzyme is still active in absence of ascorbic acid although to much lesser extent, in this circumstances benzyl thiocyanate is an additional product in hydrolysis of benzylglucosinolate); Lepidium sativum [Gil 1980b]
- ascorbic acid (active only in presence of L-ascorbic acid, maximal activation at 2 mM); Eutrema japonicum [Ohtsuru 1979a]
- ascorbic acid (all the plant myrosinases are reported to be activated by ascorbic acid); Aspergillus sydowii, Crambe hispanica subsp. abyssinica, Armoracia rusticana, Lepidium latifolium, Brassica napus, Eutrema halophilum, Arabidopsis thaliana, Carica papaya, Brassica oleracea var. italica, Brassica juncea, Eutrema japonicum, Capparis spinosa var. ovata [Bhat 2019]
- ascorbic acid (all the plant myrosinases are reported to be activated by ascorbic acid, mechanism of ascorbic acid activation, overview); Sinapis alba [Bhat 2019]
- ascorbic acid (all the plant myrosinases are reported to be activated by ascorbic acid, uncompetitive activation by ascorbic acid); Raphanus sativus [Bhat 2019]
- ascorbic acid (considerable activation in the pH range 5.7-7.5, maximal activation at 0.375 mM); Sinapis alba [Henderson 1972]
- ascorbic acid (dependent on, all the plant myrosinases are reported to be activated by ascorbic acid); Lepidium sativum [Bhat 2019]
- ascorbic acid (inhibitory at over 0.7 mM); Arabidopsis thaliana [Zhou 2012]
- ascorbic acid (maximal activation at 0.3-0.5 mM); Brassica napus [Bones 1989]
- ascorbic acid (maximal activation at 0.7 mM); Sinapis alba [Bones 1996]
- ascorbic acid (maximal activation at 1.57 mM); Brassica napus [MacLeod 1987]
- ascorbic acid (maximal activation for myrosinase I, 50fold at 0.3 mM. Maximal activation for myrosinase II, 106fold between 0.3 and 0.5 mM); Brassica napus [James 1991]
- ascorbic acid (relatively unresponsible to ascorbic acid); Sinapis alba [Srivastava 1974]
- ascorbic acid (the myrosinase isozymes show different activationinhibition responses towards ascorbic acid with maximal activity around 0.7-1 mM); Arabidopsis thaliana [Andersson 2009]
- ascorbyl palmitate (lower activation than with ascorbic acid); Eutrema japonicum [Ohtsuru 1979a]
- ascorbyl stearate (lower activation than with ascorbic acid); Eutrema japonicum [Ohtsuru 1979a]
- D-araboascorbate (lower activation than with ascorbic acid); Eutrema japonicum [Ohtsuru 1979a]
- DTT (activates at 0.5-5 mM); Lepidium latifolium [Bhat 2015]
- EDTA; Lepidium latifolium [Bhat 2015]
- EDTA (0.04 M, 70% activation); Brassica rapa [El-Sayed 1994]
- epithiospecifier protein (ESP, is a small protein of molecular weight 30 to 40 kDa, which co-occurs with myrosinase. ESP does not have thioglucosidase activity, but interacts with myrosinase to promote the transfer of sulfur from the S-glucose moiety of terminally unsaturated glucosinolates to the alkenyl moiety, resulting in the formation of epithionitriles. The presence of ferrous ions are essential for ESP function.); Aspergillus sydowii, Brassica rapa, Sinapis alba, Crambe hispanica subsp. abyssinica, Brassica oleracea, Armoracia rusticana [Petroski 1986, Petroski 1985, Petroski 1982, Bones 1996]
- epithiospecifier protein (a mixture of products which includes 1-cyano-2-hydroxy-3-butene, (R)-5-vinyloxazolidine-2-thione, D-glucose, HSO4- and elemental sulfur is formed from (S)-2-hydroxy-3-butenylglucosinolate without epithiospecifier protein at pH 5.9. These products as well as erythro- and threo-1-cyano-2-hydroxy-3,4-epithiobutanes are formed by combination of the enzyme and epithiospecifier protein from various sources); Sinapis alba [Petroski 1986]
- epithiospecifier protein (in presence of epithiospecifier protein 1-cyano-2,3-epithiopropane and allyl isothiocyanate are formed, in absence of epithiospecifier protein only allyl isothiocyanate is formed); Aspergillus sydowii, Sinapis alba [Petroski 1985]
- epithiospecifier protein (interacts with myrosinase to promote sulfur transfer from the S-glucose moiety to the terminal alkenyl moiety. Degradation of progoitrin produces mainly oxazolidine-2-thione in the absence of epithiospecifier protein and mainly epithionitrile in the presence of epithiospecifier protein); Crambe hispanica subsp. abyssinica [Bones 1996]
- epithiospecifier protein (non-specific requirement for epithiospecifier protein); Crambe hispanica subsp. abyssinica [Petroski 1982]
- epithiospecifier protein (protein factor that alters the outcome of the enzyme catalyzed reaction. Epithiospecifier protein is a true enzyme rather than an allosteric cofactor of myrosinase. No stable association between epithiospecifier protein and myrosinase occurs, but some proximity of both is required for epithionitrile formation to occur); Sinapis alba [Burow 2006]
- glutathione (GSH, reduced forms of the enzyme are more active); Lepidium latifolium [Bhat 2015]
- nitrile-specifier protein (protein factor that alters the outcome of the enzyme catalyzed reaction. Nitrile-specifier protein is a true enzyme rather than an allosteric cofactor of myrosinase); Sinapis alba [Burow 2006]
- Urea; Lepidium latifolium [Bhat 2015]

Inhibitors (-):
- application of low pressure (50 to 100 MPa) slightly enhances the activity while at higher pressure (300 MPa), the activity is largely reduced; Brassica oleracea [Ludikhuyze 2000]
- broccoli myrosinase subunit has two substrate-binding sites: a catalytic site where the substrate is more related to the enzyme and the residues that hydrolyze the substrate, and a second binding site with lower affinity for the substrate that might be an inhibitory site. The molecular simulations confirm the hypothesis of substrate inhibition through a two-binding site mechanism suggested by the kinetic data; Brassica oleracea var. italica [Roman 2018]
- growth inhibition of the fungus by allyl isothiocyanate and 2-phenylethyl isothiocyanate; Fusarium oxysporum, Macrophomina phaseolina, Paraphoma radicina, Setophoma terrestris [Szuecs 2018]
- increasing the pressure level (100-800 MPa) results in a decrease in the myrosinase activity in accordance with previous findings of the pressure effect on myrosinase from Brussels sprouts seedlings, dependent also on the temperature, modeling, overview. Enzyme inactivation at 800 MPa; Brassica oleracea var. gemmifera [Wang 2018]
- low correlation levels (R2) between the glucosinolates (Gls) and myrosinase (MYR) activity of 0.57, 0.28 and 0.39 for the refrigeration, shade and sun exposure treatments are obtained. The cooking regimes tested, i.e. boiling, microwaving, and baking, totally inactivate MYR without affecting the Gls content; Tropaeolum tuberosum [Campos 2019]
- myrosinase activity declined rapidly after crushing, perhaps due to inactivation by the reaction products and/or the depletion of its substrates; Armoracia rusticana [Li 2004]
- no effect on activity by ascorbic acid; Aspergillus niger [Bhat 2019]
- no inhibition at 10 mM 2'-sulfatophenyl-1-thio-beta-D-glucopyranoside; Sinapis alba [Bourderioux 2005]
- sugars and glucosides act as competitive inhibitors; Brassica juncea [Bhat 2019]
- the enzyme shows substrate inhibition via a binding site mechanisms, and is sensitive against heat and pressure; Brassica oleracea var. italica [Bhat 2019]
- (2-sulfato)ethyl 1-thio-beta-D-glucopyranoside (10mM, 30% inhibition); Sinapis alba [Bourderioux 2005]
- (2R,5R)-dihydroxymethyl-(3R,4R)-dihydroxypyrrolidine; Sinapis sp. [Scofield 1990]
- (2R,5R)-dihydroxymethyl-(3R,4R)-dihydroxypyrrolidine (inhibition of hydrolysis of sinigrin and progoitrin at pH 5 and at pH 7); Brevicoryne brassicae [Scofield 1990]
- (3-sulfato)propyl 1-thio-beta -D-glucopyranoside (IC50: 5 mM); Sinapis alba [Bourderioux 2005]
- (3-sulfonato)propyl 1-thio-beta-D-glucopyranoside (10 mM, 15% inhibition); Sinapis alba [Bourderioux 2005]
- (Z)-(1-((2-(dimethylammonio)ethyl)thio)-2-phenylethylidene)amino sulfate (a competitive inhibitor. The sulfate group and the phenyl group of the inhibitor bind to the aglycon-binding site of the enzyme, whereas the N,N-dimethyl group binds to the glucose-binding site, binding structure, overview); Sinapis alba [Besle 2010]
- 1,10-phenanthroline; Eutrema japonicum [Ohtsuru 1979a]
- 1,10-phenanthroline (1 mM, 26% inhibition); Aspergillus niger [Ohtsuru 1973a]
- 1,4-dideoxy-1,4-imino-D-arabinitol (inhibition of hydrolysis of progoitrin at pH 5 in citrate buffer and at pH 7 in phosphate buffer, inhibition of hydrolysis of sinigrin at pH 7 in phosphate buffer, no hydrolysis of progoitrin and sinigrin at pH 5 in acetate buffer); Brevicoryne brassicae [Scofield 1990]
- 1-deoxynojirimycin (inhibition of hydrolysis of progoitrin at pH 5 in citrate buffer and at pH 7 in phosphate buffer, inhibition of hydrolysis of sinigrin at pH 7 in phosphate buffer, no hydrolysis of progoitrin and sinigrin at pH 5 in acetate buffer); Brevicoryne brassicae [Scofield 1990]
- 1-O-methyl-alpha-D-glucopyranose; Enterobacter cloacae [Tani 1974a]
- 1-O-methyl-alpha-D-glucopyranose (0.1 M, 25% inhibition); Aspergillus sydowii [Ohtsuru 1969c]
- 2-deoxy-2-fluoroglucotropaeolin; Brassica napus [Chen 1999]
- 2-deoxy-2-fluoroglucotropaeolin (inhibition occurs via the accumulation of a long-life glucosyl-enzyme intermediate); Sinapis alba [Cottaz 1996]
- 2-deoxy-glucotropaeolin (a strong competitive inhibitor); Sinapis alba [Bhat 2019]
- 2-deoxyglucotropaeolin; Lepidium sativum [Iori 1996]
- 2-methoxy-5-nitrotropone; Eutrema japonicum [Ohtsuru 1979a]
- 2-methoxy-5-nitrotropone (1 mM, strong); Brassica juncea [Ohtsuru 1979b]
- 5,5'-dithiobis(2-nitrobenzoic acid); Eutrema japonicum, Brassica juncea, Sinapis sp. [Ohtsuru 1979a, Ohtsuru 1979b, Ohtsuru 1973c]
- Ag+ (1 mM AgNO3, 79% inhibition); Raphanus sativus [Jwanny 1995]
- alexine (inhibition of hydrolysis of progoitrin at pH 5 and at pH 7, inhibition of hydrolysis of sinigrin at pH 7, no inhibition of hydrolysis of sinigrin at pH 5); Brevicoryne brassicae [Scofield 1990]
- amygdalin; Enterobacter cloacae [Tani 1974a]
- amygdalin (0.02 M, 14% inhibition); Aspergillus niger [Ohtsuru 1973a]
- amygdalin (0.1 mM, 98% inhibition); Aspergillus sydowii [Ohtsuru 1969c]
- arbutin; Enterobacter cloacae [Tani 1974a]
- arbutin (0.1 M, 21% inhibition); Aspergillus niger [Ohtsuru 1973a]
- arbutin (0.1 M, 27% inhibition); Aspergillus sydowii [Ohtsuru 1969c]
- arbutin (0.1 M, 7% inhibition in absence of ascorbate, 26% inhibition in presence of ascorbate); Brassica juncea [Tsuruo 1968b]
- ascorbate (0.3 mM, strong activation); Brevicoryne brassicae [Pontoppidan 2001]
- ascorbic acid; Raphanus sativus, Enterobacter cloacae [Jwanny 1995, Bhat 2019]
- ascorbic acid (0.1 mM L-ascorbic acid, 88% inhibition); Enterobacter cloacae [Tani 1974a]
- ascorbic acid (inhibitory at over 0.7 mM; inhibitory at over 0.7 mM); Arabidopsis thaliana [Zhou 2012]
- ascorbic acid (inhibits the enzyme, ascorbic acid addition resulted in production of hydroxylated degradation products); Brevicoryne brassicae [Bhat 2019]
- Ba2+; Brassica rapa, Lepidium latifolium [El-Sayed 1994, Bhat 2015]
- Ca2+; Brassica rapa, Lepidium latifolium [El-Sayed 1994, Bhat 2015]
- Ca2+ (1 mM CaSO4, 55% inhibition); Raphanus sativus [Jwanny 1995]
- Ca2+ (1 mM, CaCl2, 14% inhibition); Enterobacter cloacae [Tani 1974a]
- castanospermine; Brevicoryne brassicae, Sinapis sp., Brassica napus [Scofield 1990, Chen 1999]
- castanospermine (0.3 mM, 50% inhibition, competitive); Lepidium sativum [Durham 1989]
- castanospermine (the alkaloidal glycosidase inhibitor acts as competitive inhibitor); Lepidium sativum [Bhat 2019]

References:
[Bones 1989] Bones, A.; Slupphaug, G. Purification, characterization and partial amino acid sequencing of beta-thioglucosidase from Brassica napus (1989), J. Plant Physiol., 134, 722-729.
[Durham 1989] Durham, P.L.; Poulton, J.E. Effect of castanospermine and related polyhydroxyalkaloids on purified myrosinase from Lepidium sativum seedlings (1989), Plant Physiol., 90, 48-52.
[Iori 1988] Iori, R.; Leoni, O.; Palmieri, S. Immobilization of myrosinase (thioglucoside glycohydrolase EC 3.2.3.1) (1988), Biotechnol. Lett., 10, 575-578.
[MacLeod 1987] MacLeod, A.J.; Rossiter, J.T. Degradation of 2-hydroxybut-3-enylglucosinolate (progoitrin) (1987), Phytochemistry, 26, 669-673.
[Uda 1986a] Uda, Y.; Kurata, T.; Arakawa, N. Effects of thiol compounds on the formation of nitriles from glucosinolates (1986), Agric. Biol. Chem., 50, 2741-2746.
[Uda 1986b] Uda, Y.; Kurata, T.; Arakawa, N. Effects of pH and ferrous ion on the degradation of glucosinolates by myrosinase (1986), Agric. Biol. Chem., 50, 2735-2740.
[Buchwaldt 1986] Buchwaldt, L.; Larsen, L.M.; Ploeger, A.; Sorensen, H. Fast polymer liquid chromatography isolation and characterization of plant myrosinase, beta-thioglucoside glucohydrolase, isoenzymes (1986), J. Chromatogr., 363, 71-80.
[Petroski 1986] Petroski, R.J. Stereoselectivity of the interaction of thioglucoside glucohydrolase and epithiospecifier protein from various sources (1986), Plant Sci., 44, 85-88.
[MacLeod 1986] MacLeod, A.J.; Rossiter, J.T. Isolation and examination of thioglucoside glucohydrolase from seeds of Brassica napus (1986), Phytochemistry, 25, 1047-1051.
[Petroski 1985] Petroski, R.J.; Kwolek, W.F. Interaction of a fungal thioglucoside glycohydrolase and cruciferous plant epithiospecifier protein to form 1-cyanoepithioalkanes: implication of an allosteric mechanism (1985), Phytochemistry, 24, 213-216.
[Iversen 1983] Iversen, T.H.; Myhre, S.; Evjen, K.; Baggerud, C. Morphology and myrosinase activity in root protoplast of Brassicaceae (1983), Z. Pflanzenphysiol., 112, 391-401.
[Petroski 1982] Petroski, R.J.; Tookey, H.L. Interactions of thioglucoside glucohydrolase and epithiospecifier protein of cruciferous plants to form 1-cyanoepithioalkanes (1982), Phytochemistry, 21, 1903-1905.
[Palmieri 1982] Palmieri, S.; Leoni, O.; Iori, R. A steady-state kinetics study of myrosinase with direct ultraviolet spectrophotometric assay (1982), Anal. Biochem., 123, 320-324.
[Gil 1980a] Gil, V.; MacLeod, A.J. The effects of pH on glucosinolate degradation by a thioglucoside glucohydrolase preparation (1980), Phytochemistry, 19, 2547-2551.
[Gil 1980b] Gil, V.; MacLeod, A.J. Effects of a Lepidium sativum enzyme preparation on the degradation of glucosinolates (1980), Phytochemistry, 19, 2071-2076.
[Iversen 1980] Iversen, T.H.; Baggerud, C. Myrosinase activity in differentiated and undifferentiated plants of brassicaceae (1980), Z. Pflanzenphysiol., 97, 399-407.
[Ohtsuru 1979a] Ohtsuru, M.; Kawatani, H. Studies on the myrosinase from Wasabia japonica: purification and some properties of Wasabi myrosinase (1979), Agric. Biol. Chem., 43, 2249-2255.
[Ohtsuru 1979b] Ohtsuru, M.; Hata, T. The interaction of L-ascorbic acid with the active center of myrosinase (1979), Biochim. Biophys. Acta, 567, 384-391.
[Tsuruo 1968a] Tsuruo, I.; Hata, T. Studies on the myrosinase in mustard seed. Part III. On the effect of neutral salts (1968), Agric. Biol. Chem., 32, 479-483.
[Tani 1974a] Tani, N.; Ohtsuru, M.; Hata, T. Purification and general characteristics of bacterial myrosinase produced by Enterobacter cloacae (1974), Agric. Biol. Chem., 38, 1623-1630.
[Tani 1974b] Tani, N.; Ohtsuru, M.; Hata, T. Isolation of myrosinase producing microorganism (1974), Agric. Biol. Chem., 38, 1617-1622.
[Srivastava 1974] Srivastava, V.K.; Hill, D.C. Glucosinolate hydrolytic products given by Sinapis alba, and Brassica napus thioglucosidases (1974), Phytochemistry, 13, 1043-1046.
[Ohtsuru 1973a] Ohtsuru, M.; Hata, T. General characterization of the intracellular myrosinase from Aspergillus niger (1973), Agric. Biol. Chem., 37, 2543-2548.
[Bjoerkman 1973] Bjoerkman, R.; Loennerdal, B. Studies on myrosinases. III. Enzymatic properties of myrosinases from Sinapis alba and Brassica napus seeds (1973), Biochim. Biophys. Acta, 327, 121-131.
[Loennerdal 1973] Loennerdal, B.; Janson, J.C. Studies on myrosinases. II. Purification and characterization of a myrosinase from rapeseed (Brassica napus L.) (1973), Biochim. Biophys. Acta, 315, 421-429.
[Ohtsuru 1973b] Ohtsuru, M.; Tsuruo, I.; Hata, T. The production and stability of intracellular myrosinase from Aspergillus niger (1973), Agric. Biol. Chem., 37, 967-971.
[Ohtsuru 1973c] Ohtsuru, M.; Hata, T. Studies on the functional groups of plant myrosinase (1973), Agric. Biol. Chem., 37, 269-275.
[Tang 1973] Tang, C.S. Localization of benzyl glucosinolate and thioglucosidase in Carica papaya fruit (1973), Phytochemistry, 12, 769-773.
[Ohtsuru 1972] Ohtsuru, M.; Hata, T. Molecular properties of multiple forms of plant myrosinase (1972), Agric. Biol. Chem., 36, 2495-2503.
[Henderson 1972] Henderson, H.M.; McEwen, T.J. Effect of ascorbic acid on thioglucosidases from different crucifers (1972), Phytochemistry, 11, 3127-3133.
[Bjoerkman 1972] Bjoerkman, R.; Janson, J.C. Studies on myrosinases. I. Purification and characterization of a myrosinase from white mustard seed (Sinapis alba, L.) (1972), Biochim. Biophys. Acta, 276, 508-518.
[Ohtsuru 1969a] Ohtsuru, M.; Tsuruo, I.; Hata, T. Studies on fungous myrosinase. Part I. Production, purification and some characteristics (1969), Agric. Biol. Chem., 33, 1309-1314.
[Ohtsuru 1969b] Ohtsuru, M.; Tsuruo, I.; Hata, T. Studies on fungous myrosinase. Part III. On the beta-glucosidase activity of fungous myrosinase and the relationship of fungous and plant myrosinases to beta-glucosidases (1969), Agric. Biol. Chem., 33, 1320-1325.
[Ohtsuru 1969c] Ohtsuru, M.; Tsuruo, I.; Hata, T. Studies on fungous myrosinase. Part II. Effects of various reagents on its enzymatic activities (1969), Agric. Biol. Chem., 33, 1315-1319.
[Tsuruo 1968b] Tsuruo, I.; Hata, T. Studies on myrosinase in mustard seed. Part IV. Sugar and glucosides as competitive inhibitors (1968), Agric. Biol. Chem., 32, 1420-1424.
[Scofield 1990] Scofield, A.M.; Rossiter, J.T.; Witham, P.; Kite, G.C.; Nash, R.J.; Fellows, E. Inhibition of thioglucosidase-catalysed glucosinolate hydrolysis by castanospermine and related alkaloids (1990), Phytochemistry, 29, 107-109.
[James 1991] James, D.C.; Rossiter, J.T. Development and characteristics of myrosinase in Brassica napus during early seedling growth (1991), Physiol. Plant., 82, 163-170.
[Hoeglund 1992] Hoeglund, A.S.; Lenman, M.; Rask, L. Myrosinase is localized to the interior of myrosin grains and is not associated to the surrounding tonoplast membrane (1992), Plant Sci., 85, 165-170.
[Bones 1996] Bones, A.M.; Rossiter, J.T. The myrosinase-glucosinolate system, its organisation and biochemistry (1996), Physiol. Plant., 97, 194-208.
[Shikita 1999] Shikita, M.; Fahey, J.W.; Golden, R.R.; Holtzclaw, W.D.; Talalay, P. An unusual case of uncompetitive activation' by ascorbic acid: purification and kinetic properties of a myrosinase from Raphanus sativus seedlings (1999), Biochem. J., 341, 725-732.
[Jwanny 1995] Jwanny, E.W.; El-Sayed, S.T.; Rashad, M.M.; Mahmoud, A.E.; Abdallah, N.M. Myrosinase from roots of Raphanus sativus (1995), Phytochemistry, 39, 1301-1303.
[Lenman 1993] Lenman, M.; Falk, A.; Xue, J.; Rask, L. Characterization of a Brassica napus myrosinase pseudogene: myrosinases are members of the BGA family of beta-glycosidases (1993), Plant Mol. Biol., 21, 463-474.
[Thangstad 1993] Thangstad, O.P.; Winge, P.; Husebye, H.; Bones, A. The myrosinase (thioglucoside glucohydrolase) gene family in brassicaceae (1993), Plant Mol. Biol., 23, 511-524.
[Falk 1995] Falk, A.; Ek, B.; Rask, L. Characterization of a new myrosinase in Brassica napus (1995), Plant Mol. Biol., 27, 863-874.
[Chen 1999] Chen, S.; Halkier, B.A. Functional expression and characterization of the myrosinase MYR1 from Brassica napus in Saccharomyces cerevisiae (1999), Protein Expr. Purif., 17, 414-420.
[Yen 1993] Yen, G.C.; Wei, Q.K. Myrosinase activity and total glucosinolate content of cruciferous vegetables, and some properties of cabbage myrosinase in Taiwan (1993), J. Sci. Food Agric., 61, 471-475.
[Iori 1996] Iori, R.; Rollin, P.; Streicher, H.; Thiem, J.; Palmieri, S. The myrosinase-glucosinolate interaction mechanism studied using some synthetic competitive inhibitors (1996), FEBS Lett., 385, 87-90.
[Lenman 1990] Lenman, M.; Roedin, J.; Josefsson, L.G.; Rask, L. Immunological characterization of rapeseed myrosinase (1990), Eur. J. Biochem., 194, 747-753.
[Burmeister 1997] Burmeister, W.P.; Cottaz, S.; Driguez, H.; Iori, R.; Palmieri, S.; Henrissat, B. The crystal structures of Sinapis alba myrosinase and a covalent glycosyl-enzyme intermediate provide insight into the substrate recognition and active-site machinery of an S-glycosidase (1997), Structure, 5, 663-675.
[Botti 1995] Botti, M.G.; Taylor, M.G.; Botting, N.P. Studies on the mechanism of myrosinase. Investigation of the effect of glycosyl acceptors on enzymatic activity (1995), J. Biol. Chem., 270, 20530-20535.
[El-Sayed 1994] El-Sayed, S.T.; Jwanny, E.W. Glycosidases of turnip leaf tissues (1994), Appl. Biochem. Biotechnol., 49, 11-22.
[Cottaz 1996] Cottaz, S.; Henrissat, B.; Driguez, H. Mechanism-based inhibition and stereochemistry of glucosinolate hydrolysis by myrosinase (1996), Biochemistry, 35, 15256-15259.
[Pontoppidan 2001] Pontoppidan, B.; Ekbom, B.; Eriksson, S.; Meijer, J. Purification and characterization of myrosinase from the cabbage aphid (Brevicoryne brassicae), a brassica herbivore (2001), Eur. J. Biochem., 268, 1041-1048.
[Jones 2001] Jones, A.M.; Bridges, M.; Bones, A.M.; Cole, R.; Rossiter, J.T. Purification and characterisation of a non-plant myrosinase from the cabbage aphid Brevicoryne brassicae (L.) (2001), Insect Biochem. Mol. Biol., 31, 1-5.
[Finiguerra 2001] Finiguerra, M.G.; Iori, R.; Palmieri, S. Soluble and total myrosinase activity in defatted Crambe abyssinica meal (2001), J. Agric. Food Chem., 49, 840-845.
[Bernardi 2003] Bernardi, R.; Finiguerra, M.G.; Rossi, A.A.; Palmieri, S. Isolation and biochemical characterization of a basic myrosinase from ripe Crambe abyssinica seeds, highly specific for epi-progoitrin (2003), J. Agric. Food Chem., 51, 2737-2744.
[Li 2004] Li, X.; Kushad, M.M. Correlation of glucosinolate content to myrosinase activity in horseradish (Armoracia rusticana) (2004), J. Agric. Food Chem., 52, 6950-6955.
[Ludikhuyze 2000] Ludikhuyze, L.; Rodrigo, L.; Hendrickx, M. The activity of myrosinase from broccoli (Brassica oleracea L. cv. Italica): influence of intrinsic and extrinsic factors (2000), J. Food Prot., 63, 400-403.
[Bourderioux 2005] Bourderioux, A.; Lefoix, M.; Gueyrard, D.; Tatibouet, A.; Cottaz, S.; Arzt, S.; Burmeister, W.P.; Rollin, P. The glucosinolate-myrosinase system. New insights into enzyme-substrate interactions by use of simplified inhibitors (2005), Org. Biomol. Chem., 3, 1872-1879.
[Hara 2001] Hara, M.; Eto, H.; Kuboi, T. Tissue printing for myrosinase activity in roots of turnip and Japanese radish and horseradish: a technique for localizing myrosinases (2001), Plant Sci., 160, 425-431.
[Haertel 2002] Haertel, F.V.; Brandt, A. Characterization of a Brassica napus myrosinase expressed and secreted by Pichia pastoris (2002), Protein Expr. Purif., 24, 221-226.
[Burow 2006] Burow, M.; Markert, J.; Gershenzon, J.; Wittstock, U. Comparative biochemical characterization of nitrile-forming proteins from plants and insects that alter myrosinase-catalysed hydrolysis of glucosinolates (2006), FEBS J., 273, 2432-2446.
[Besle 2010] Besle, A.; Brazzolotto, X.; Tatibouet, A.; Cerniauskaite, D.; Gallienne, E.; Rollin, P.; Burmeister, W.P. A micromolar O-sulfated thiohydroximate inhibitor bound to plant myrosinase (2010), Acta Crystallogr. Sect. F, 66, 152-155.
[Kissen 2009] Kissen, R.; Bones, A.M. Nitrile-specifier proteins involved in glucosinolate hydrolysis in Arabidopsis thaliana (2009), J. Biol. Chem., 284, 12057-12070.
[Borgen 2010] Borgen, B.H.; Thangstad, O.P.; Ahuja, I.; Rossiter, J.T.; Bones, A.M. Removing the mustard oil bomb from seeds: transgenic ablation of myrosin cells in oilseed rape (Brassica napus) produces MINELESS seeds (2010), J. Exp. Bot., 61, 1683-1697.
[Pang 2009] Pang, Q.; Chen, S.; Li, L.; Yan, X. Characterization of glucosinolate--myrosinase system in developing salt cress Thellungiella halophila (2009), Physiol. Plant., 136, 1-9.
[Andersson 2009] Andersson, D.; Chakrabarty, R.; Bejai, S.; Zhang, J.; Rask, L.; Meijer, J. Myrosinases from root and leaves of Arabidopsis thaliana have different catalytic properties (2009), Phytochemistry, 70, 1345-1354.
[Islam 2009] Islam, M.M.; Tani, C.; Watanabe-Sugimoto, M.; Uraji, M.; Jahan, M.S.; Masuda, C.; Nakamura, Y.; Mori, I.C.; Murata, Y. Myrosinases, TGG1 and TGG2, redundantly function in ABA and MeJA signaling in Arabidopsis guard cells (2009), Plant Cell Physiol., 50, 1171-1175.
[Wang 2009] Wang, M.; Li, D.; Sun, X.; Zhu, Y.; Nong, H.; Zhang, J. Characterization of a root-specific ?-thioglucoside glucohydrolase gene in Carica papaya and its recombinant protein expressed in Pichia pastoris (2009), Plant Sci., 177, 716-723.
[Yabar 2011] Yabar, E.; Pedreschi, R.; Chirinos, R.; Campos, D. Glucosinolate content and myrosinase activity evolution in three maca (Lepidium meyenii Walp.) ecotypes during preharvest, harvest and postharvest drying (2011), Food Chem., 127, 1576-1583.
[Yang 2011] Yang, Y.; Liao, X.; Hu, X.; Zhang, Y.; Chen, F.; Wu, J. The contribution of high pressure carbon dioxide in the inactivation kinetics and structural alteration of myrosinase (2011), Int. J. Food Sci. Technol., 46, 1545-1553.
[Kato 2011] Kato, M.; Imayoshi, Y.; Iwabuchi, H.; Shimomura, K. Kinetic changes in glucosinolate-derived volatiles by heat-treatment and myrosinase activity in Nakajimana (Brassica rapa L. cv. Nakajimana) (2011), J. Agric. Food Chem., 59, 11034-11039.
[Penas 2011] Penas, E.; Frias, J.; Martinez-Villaluenga, C.; Vidal-Valverde, C. Bioactive compounds, myrosinase activity, and antioxidant capacity of white cabbages grown in different locations of Spain (2011), J. Agric. Food Chem., 59, 3772-3779.
[Ahuja 2011] Ahuja, I.; Borgen, B.H.; Hansen, M.; Honne, B.I.; Mueller, C.; Rohloff, J.; Rossiter, J.T.; Bones, A.M. Oilseed rape seeds with ablated defence cells of the glucosinolate-myrosinase system. Production and characteristics of double haploid MINELESS plants of Brassica napus L. (2011), J. Exp. Bot., 62, 4975-4993.
[Nong 2010] Nong, H.; Zhang, J.M.; Li, D.Q.; Wang, M.; Sun, X.P.; Zhu, Y.J.; Meijer, J.; Wang, Q.H. Characterization of a novel beta-thioglucosidase CpTGG1 in Carica papaya and its substrate-dependent and ascorbic acid-independent O-beta-glucosidase activity (2010), J. Integr. Plant Biol., 52, 879-890.
[Baasanjav-Gerber 2011] Baasanjav-Gerber, C.; Monien, B.H.; Mewis, I.; Schreiner, M.; Barillari, J.; Iori, R.; Glatt, H. Identification of glucosinolate congeners able to form DNA adducts and to induce mutations upon activation by myrosinase (2011), Mol. Nutr. Food Res., 55, 783-792.
[Braschi 2011] Braschi, I.; Leoni, O.; Cinti, S.; Palmieri, S.; Gessa, C. Activity of myrosinase from Sinapis alba seeds immobilized into Ca-polygalacturonate as a simplified model of soil-root interface mucigel (2011), Plant Soil, 339, 209-218.
[Zhou 2012] Zhou, C.; Tokuhisa, J.G.; Bevan, D.R.; Esen, A. Properties of beta-thioglucoside hydrolases (TGG1 and TGG2) from leaves of Arabidopsis thaliana (2012), Plant Sci., 191-192, 82-92.
[Szuecs 2018] Szuecs, Z.; Plaszko, T.; Cziaky, Z.; Kiss-Szikszai, A.; Emri, T.; Bertoti, R.; Sinka, L.T.; Vasas, G.; Gonda, S. Endophytic fungi from the roots of horseradish (Armoracia rusticana) and their interactions with the defensive metabolites of the glucosinolate - myrosinase - isothiocyanate system (2018), BMC Plant Biol., 18, 85 .
[Bhat 2019] Bhat, R.; Vyas, D. Myrosinase insights on structural, catalytic, regulatory, and environmental interactions (2019), Crit. Rev. Biotechnol., 39, 508-523 .
[Wang 2018] Wang, J.; Barba, F.J.; Soerensen, J.C.; Frandsen, H.B.; S?rensen, S.; Olsen, K.; Orlien, V. High pressure effects on myrosinase activity and glucosinolate preservation in seedlings of Brussels sprouts (2018), Food Chem., 245, 1212-1217 .
[Roman 2018] Roman, J.; Castillo, A.; Cottet, L.; Mahn, A. Kinetic and structural study of broccoli myrosinase and its interaction with different glucosinolates (2018), Food Chem., 254, 87-94 .
[Wang 2015] Wang, Z.; Yang, R.; Guo, L.; Fang, M.; Zhou, Y.; Gu, Z. Effects of abscisic acid on glucosinolate content, isothiocyanate formation and myrosinase activity in cabbage sprouts (2015), Int. J. Food Sci. Technol., 50, 1839-1846 .
[Campos 2019] Campos, D.; Aguilar-Galvez, A.; Garcixada-Rios, D.; Chirinos, R.; Limaymanta, E.; Pedreschi, R. Postharvest storage and cooking techniques affect the stability of glucosinolates and myrosinase activity of Andean mashua tubers (Tropaeolum tuberosum) (2019), Int. J. Food Sci. Technol., 54, 2387-2395 .
[Bhat 2015] Bhat, R.; Kaur, T.; Khajuria, M.; Vyas, R.; Vyas, D. Purification and characterization of a novel redox-regulated isoform of myrosinase (beta-thioglucoside glucohydrolase) from Lepidium latifolium L. (2015), J. Agric. Food Chem., 63, 10218-10226 .
[Martinez-Ballesta 2015] Martinez-Ballesta, M.; Carvajal, M. Myrosinase in Brassicaceae the most important issue for glucosinolate turnover and food quality (2015), Phytochem. Rev., 14, 1045-1051 .